7-Oxosteroid
KEGG compound C01881

## Properties
- Formula: C19H30O
- Exact mass: 274.2297
- Mol weight: 274.44

## Reactions
- 7beta-Hydroxysteroid + NADP+ <=> 7-Oxosteroid + NADPH + H+ (R03753, EC 1.1.1.201)

## Comment
- Generic compound in reaction hierarchy

## Cross-references
- PubChem: 4994
- NIKKAJI: J2.734.734G
